# YJR107W, putative lipase (Saccharomyces cerevisiae S288c)

Lipid-related gene in the LIPID MAPS Proteome Database (LMP007222). Gene ID 853571. UniProt P47145.

Synonyms: -
Alternate names: putative lipase
EC Number: 3.1.1.-
Similarity: Belongs to the AB hydrolase superfamily. Lipase family. {ECO:0000305}.
GO function: lipase activity (ISS)
GO process: lipid catabolic process (IEA)
Domains: Alpha/Beta hydrolase fold; Fungal lipase-like domain